# Cohesin complex, incomplete (Stag3, Ss18I1)

Organism: Mus musculus
Source: CORUM
Purification: anti bait coimmunoprecipitation
Reference: PMID 15870106

Cohesin-complex proteins ensure that sister chomatids remain paired during meiosis.

Subunits (2):
- Ss18l1 (SS18, nBAF chromatin remodeling complex subunit like 1): Calcium-responsive transactivator
- Stag3 (STAG3 cohesin complex component): Cohesin subunit SA-3

Synonyms: Cohesin complex, incomplete (Stag3, Crest)
Functions: M phase; mitotic nuclear division; chromosome segregation; DNA binding; chromosome organization; chromosome
